MNXR121382: reaction in the MetaNetX namespace

Reaction: UDP-N-acetylgalactosamine-5,6-ene(2-) = UDP-6-deoxy-5,6-ene-N-acetyl-D-glucosamine
Mass and charge balanced.
Compounds:
- UDP-N-acetylgalactosamine-5,6-ene(2-) (MNXM1100626; chebi:85718), C17H23N3O16P2, charge -2, SMILES C=C1O[C@H](OP(=O)([O-])OP(=O)([O-])OC[C@H]2O[C@@H](N3C=CC(=O)NC3=O)[C@H](O)[C@@H]2O)[C@H](NC(C)=O)[C@@H](O)[C@H]1O
- UDP-6-deoxy-5,6-ene-N-acetyl-D-glucosamine (MNXM1100910; metacycM:CPD-19360), C17H23N3O16P2, charge -2, SMILES C=C1O[C@H](OP(=O)([O-])OP(=O)([O-])OC[C@H]2O[C@@H](N3C=CC(=O)NC3=O)[C@H](O)[C@@H]2O)[C@H](NC(C)=O)[C@@H](O)[C@@H]1O
EC numbers: 5.1.3.M3

The same reaction in each source database:
- MetaCyc RXN-18069: UDP-6-deoxy-5,6-ene-N-acetyl-D-glucosamine <=> UDP-N-acetylgalactosamine-5,6-ene
- ModelSEED rxn43001: UDP-6-deoxy-5,6-ene-GlcNAc = UDP-6-deoxy-5,6-ene-GalNAc
